Mast-cell leukemia
KEGG disease H01511
Category: Cancer

Mast cell leukemia (MCL), the leukemic manifestation of systemic mastocytosis (SM), is characterized by leukemic expansion of immature mast cells (MCs) in the bone marrow (BM) and other internal organs; and a poor prognosis. Gain-of-function mutations in the proto-oncogene c-kit that induce constitutive kinase activity of its product, KIT protein, are characteristic of various neoplastic diseases including MCL. Downstream signaling pathways, including PI3 kinase (PI3K)/AKT, are inappropriately activated, and this is believed to contribute to the abnormal proliferation and survival of these neoplastic cells. The reason why the prognosis of patients with MCL is mostly that MCs in these patients are largely resistant against conventional drugs and targeted drugs, including tyrosine kinase inhibitors (TKI) directed against KIT D816V such as PKC412 (midostaurin).

Genes
  KIT (mutation) (KIT proto-oncogene, receptor tyrosine kinase)

Pathways
  PI3K-AKT signaling pathway (hsa04151)

Drugs
  Midostaurin

Classification
  Human diseases > Cancers > Cancers of haematopoietic and lymphoid tissues
  Human diseases in ICD-11 classification > 02 Neoplasms > Neoplasms of haematopoietic or lymphoid tissues > Myeloproliferative neoplasms > 2A21  Mastocytosis

Comment
  ICD-O-3: 9742/3 Mast cell leukaemia

Cross-references
  ICD-11: 2A21.00
  ICD-10: C94.3
  MeSH: D007946

References
  Georgin-Lavialle S et al. Mast cell leukemia. Blood 121:1285-95 (2013) PMID:23243287 [gene, drug]
  Valent P et al. Refined diagnostic criteria and classification of mast cell leukemia (MCL) and myelomastocytic leukemia (MML): a consensus proposal. Ann Oncol 25:1691-700 (2014) PMID:24675021 [description, gene, marker]
  Joris M et al. Mast Cell Leukaemia: c-KIT Mutations Are Not Always Positive. Case Rep Hematol 2012:517546 (2012) PMID:22997594 [gene, marker]
  Valent P et al. Chronic mast cell leukemia: a novel leukemia-variant with distinct morphological and clinical features. Leuk Res 39:1-5 (2015) PMID:25443885 [description, gene, marke]
  Kajiguchi T et al. KIT regulates tyrosine phosphorylation and nuclear localization of beta-catenin in mast cell leukemia. Leuk Res 32:761-70 (2008) PMID:17949810 [description, pathway, drug]
